FLT3LG (fms-related tyrosine kinase 3 ligand)
Signalling relations curated in SPIKE. Organism: Homo sapiens.

Downstream: FLT3LG activates (+) FLT3 by physical interaction [Lyman 1993, PMID 7505204] [Graddis 1998, PMID 9651358]
Interacts with: PFN2 (IP) [PMID 16169070]